Possible Homo sapiens genes, matched automatically to the figure's text: FAS, FASN, FASLG, CASP1, CASP2, CASP4, CASP5, CASP6, CASP8, CASP9, CASP10, CASP12, CASP14, CASP3, CASP7, CXCL10, CXCL11, CXCL12, CXCL13, CXCL14, CXCL9, PF4, CXCL1, CXCL2, CXCL3, CXCL5, CXCL6, CXCL8, PPBP, IL17A, TH, CD8A, CD8B, ERVK-8, ERVK-10, ERVK-9, ERVK-21, ERVK-18, ERVK-25, ERVK-24, ERVK-19, IL10

Caption: Mechanisms of T Lymphocyte Depletion and Pancreatic Damage in Acute Pancreatitis. This figure illustrates the depletion of circulating T lymphocytes in acute pancreatitis development due to the following two primary factors: increased apoptosis of T lymphocytes caused by heightened Fas/FasL signaling pathway and caspase activation, and enhanced T cell homing to inflamed tissues through rolling, chemokine-mediated activation, and firm adhesion. As a result, the inflamed pancreas experiences increased T cells that directly and indirectly damage the pancreatic parenchyma, with direct damage mediated by CD8+ T cells and FasL/Fas interactions, and indirect damage mediated by Th1 and Th17 cells that stimulate macrophage activation and neutrophil influx, respectively
Paper: The Emerging Roles of the Adaptive Immune Response in Acute Pancreatitis. Bojan Stojanovic, et al. Cells. 2023 Jun;12(11). PMC10253175, F1
Pathway figure: T Lymphocyte Depletion and Pancreatic Damage in Acute Pancreatitis
